Amfonelic acid (USAN)
KEGG drug D02897
Also called: Acidum amfonelicum (INN)

Properties
Formula: C18H16N2O3
Exact mass: 308.1161
Mol weight: 308.33

Efficacy
Stimulant (central)

Targets
SLC6A3 (DAT1)

Classification
Target-based classification of drugs > Transporters > Solute carrier family > SLC6 > SLC6A3 (DAT1)

Cross-references
CAS: 15180-02-6
PubChem: 17397054
LigandBox: D02897
J-GLOBAL: J8.533B
